Focal adhesion
Homo sapiens pathway, WikiPathways WP306
Classified as: cell adhesion signaling pathway

Cell-matrix adhesions play essential roles in important biological processes including cell motility, cell proliferation, cell differentiation, regulation of gene expression and cell survival. At the cell-extracellular matrix contact points, specialized structures are formed and termed focal adhesions, where bundles of actin filaments are anchored to transmembrane receptors of the integrin family through a multi-molecular complex of junctional plaque proteins. Some of the constituents of focal adhesions participate in the structural link between membrane receptors and the actin cytoskeleton, while others are signalling molecules, including different protein kinases and phosphatases, their substrates, and various adapter proteins. Integrin signaling is dependent upon the non-receptor tyrosine kinase activities of the FAK and src proteins as well as the adaptor protein functions of FAK, src and Shc to initiate downstream signaling events. These signalling events culminate in reorganization of the actin cytoskeleton; a prerequisite for changes in cell shape and motility, and gene expression. Similar morphological alterations and modulation of gene expression are initiated by the binding of growth factors to their respective receptors, emphasizing the considerable crosstalk between adhesion- and growth factor-mediated signalling.

Proteins on this pathway have targeted assays available via the CPTAC Assay Portal

Protein phosphorylation sites were added based on information from PhosphoSitePlus (R), www.phosphosite.org.

Steps of the pathway (the order is not curated; it follows the arrows of the diagram):
1. ARHGAP5 {P} inhibits RHOA
2. RHOA leads to DIAPH1
3. RHOA leads to (ROCK1, ROCK2)
4. RHOA leads to PIP5K1C
5. DIAPH1 leads to Stress fiber-FA formation (dashed line)
6. DIAPH1 leads to (ACTB, ACTG1) (dashed line)
7. (ROCK1, ROCK2) leads to (MYL5 {P}, MYLPF (MYL11) {P}, MYL7 {P}, MYL10 {P}, MYL12A {P}, MYL12B {P}, MYL2 {P}, MYL9 {P})
8. (ROCK1, ROCK2) inhibits (PPP1R12A, PPP1R12B, PPP1R12C, PPP1CA, PPP1CB, PPP1CC)
9. (MYL5 {P}, MYLPF (MYL11) {P}, MYL7 {P}, MYL10 {P}, MYL12A {P}, MYL12B {P}, MYL2 {P}, MYL9 {P}) leads to (ACTB, ACTG1)
10. (PPP1R12A, PPP1R12B, PPP1R12C, PPP1CA, PPP1CB, PPP1CC) inhibits (MYL5 {P}, MYLPF (MYL11) {P}, MYL7 {P}, MYL10 {P}, MYL12A {P}, MYL12B {P}, MYL2 {P}, MYL9 {P})
11. PIP5K1C leads to PIP2
12. PIP2 leads to VCL
13. PIP2 leads to (ACTB, ACTG1) (dashed line)
14. VCL -- (FLNA, PXN {P}, ACTN4, TLN1, ACTN1, FLNB, FLNC, TLN2)
15. (LAMA1, COL1A1, VTN, THBS3, COL4A4, THBS1, THBS4, LAMA2, TNR, RELN, IBSP, SPP1, COL6A2, LAMA5, LAMB1, CHAD, COMP, TNC, LAMC3, LAMB2, LAMA3, COL4A2, COL1A2, COL5A3, LAMA4, COL2A1, LAMB3, COL5A2, COL4A6, THBS2, LAMC1, FN1, LAMC2, TNN, TNXB, VWF, COL4A1) leads to (ITGB6, ITGA10, ITGB8, ITGA6, ITGA2, ITGA5, ITGAV, ITGB1, ITGA4, ITGA2B, ITGA9, ITGA8, ITGB7, ITGA3, ITGA1, ITGA7, ITGB5, ITGA11, ITGB4, ITGB3)
16. (ITGB6, ITGA10, ITGB8, ITGA6, ITGA2, ITGA5, ITGAV, ITGB1, ITGA4, ITGA2B, ITGA9, ITGA8, ITGB7, ITGA3, ITGA1, ITGA7, ITGB5, ITGA11, ITGB4, ITGB3) -- EMP2
17. ACTN1 -- ZYX
18. ITGA10 -- (FLNA, PXN {P}, ACTN4, TLN1, ACTN1, FLNB, FLNC, TLN2)
19. ITGA10 leads to SRC {P at Tyr419}
20. SRC {P at Tyr419} leads to (ARHGAP5 {P}, ARHGAP35 {P})
21. ITGA11 leads to (PRKCA, PRKCB, PRKCG)
22. ITGA11 leads to PTK2 {P at Tyr397, P at Tyr861, P at Tyr925}
23. (PRKCA, PRKCB, PRKCG) leads to PTK2 {P at Tyr397, P at Tyr861, P at Tyr925}
24. PTK2 {P at Tyr397, P at Tyr861, P at Tyr925} leads to RASGRF1 {P}
25. PTK2 {P at Tyr397, P at Tyr861, P at Tyr925} <-> SRC {P at Tyr419}
26. PTK2 {P at Tyr397, P at Tyr861, P at Tyr925} leads to CAPN2 (dashed line)
27. PTK2 {P at Tyr397, P at Tyr861, P at Tyr925} leads to PXN {P}
28. PTK2 {P at Tyr397, P at Tyr861, P at Tyr925} leads to PIK3R1:PIK3R3:PIK3R2:PIK3CA:PIK3CB:PIK3CD complex
29. PTK2 {P at Tyr397, P at Tyr861, P at Tyr925} leads to BCAR1 {P}
30. PTK2 {P at Tyr397, P at Tyr861, P at Tyr925} leads to (SHC3 {P}, SHC1 {P}, SHC2 {P}, SHC4 {P})
31. PTK2 {P at Tyr397, P at Tyr861, P at Tyr925} leads to GRB2
32. RASGRF1 {P} leads to RHOA
33. CAPN2 inhibits TLN1
34. TLN1 -- VCL
35. PXN {P} leads to (ACTB, ACTG1) (dashed line)
36. PIK3R1:PIK3R3:PIK3R2:PIK3CA:PIK3CB:PIK3CD complex leads to PIP3
37. PIP3 leads to PDPK1
38. PIP3 leads to (AKT2 {P}, AKT1 {P at Ser473, P at Thr308}, AKT3 {P})
39. PIP3 leads to ILK
40. PIP3 leads to (VAV1, VAV2, VAV3)
41. PDPK1 leads to (AKT2 {P}, AKT1 {P at Ser473, P at Thr308}, AKT3 {P})
42. (AKT2 {P}, AKT1 {P at Ser473, P at Thr308}, AKT3 {P}) inhibits GSK3B {P at Ser9}
43. (AKT2 {P}, AKT1 {P at Ser473, P at Thr308}, AKT3 {P}) leads to [PI3K-Akt signaling pathway] (dashed line)
44. GSK3B {P at Ser9} inhibits CTNNB1 {P}
45. CTNNB1 {P} -> (CCND2, CCND1, CCND3) (transcription/translation)
46. [PI3K-Akt signaling pathway] leads to Cell survival [nucleus] (dashed line)
47. ILK -- (PARVB, VCL, PARVA, PARVG)
48. ILK -- PXN {P}
49. ILK leads to (AKT2 {P}, AKT1 {P at Ser473, P at Thr308}, AKT3 {P})
50. (PARVB, VCL, PARVA, PARVG) -- (ACTB, ACTG1)
51. (VAV1, VAV2, VAV3) leads to (RAC1, RAC3, RAC2)
52. (RAC1, RAC3, RAC2) leads to (PAK3, PAK6, BUB1B-PAK6, PAK4, PAK1, PAK2)
53. (PAK3, PAK6, BUB1B-PAK6, PAK4, PAK1, PAK2) inhibits (MYLK {P}, MYLK2 {P}, MYLK3 {P}, MYLK4 {P})
54. (PAK3, PAK6, BUB1B-PAK6, PAK4, PAK1, PAK2) leads to RAF1 {P at Thr491, P at Ser338}
55. (PAK3, PAK6, BUB1B-PAK6, PAK4, PAK1, PAK2) leads to MAP2K1 {P at Ser298, P at Ser222, P at Ser218}
56. (MYLK {P}, MYLK2 {P}, MYLK3 {P}, MYLK4 {P}) leads to (MYL5 {P}, MYLPF (MYL11) {P}, MYL7 {P}, MYL10 {P}, MYL12A {P}, MYL12B {P}, MYL2 {P}, MYL9 {P})
57. RAF1 {P at Thr491, P at Ser338} leads to FA turnover (dashed line)
58. RAF1 {P at Thr491, P at Ser338} leads to MAP2K1 {P at Ser298, P at Ser222, P at Ser218}
59. RAF1 {P at Thr491, P at Ser338} inhibits BAD {P at Ser118, P at Ser75, P at Ser99}
60. MAP2K1 {P at Ser298, P at Ser222, P at Ser218} leads to (MAPK3 {P at Thr202, P at Tyr204}, MAPK1 {P at Thr185, P at Ser246, P at Tyr187, P at Ser248})
61. MAP2K1 {P at Ser298, P at Ser222, P at Ser218} inhibits BAD {P at Ser118, P at Ser75, P at Ser99}
62. (MAPK3 {P at Thr202, P at Tyr204}, MAPK1 {P at Thr185, P at Ser246, P at Tyr187, P at Ser248}) leads to ELK1 {P at Ser383, P at Ser389}
63. (MAPK3 {P at Thr202, P at Tyr204}, MAPK1 {P at Thr185, P at Ser246, P at Tyr187, P at Ser248}) leads to BCL2 {P}
64. ELK1 {P at Ser383, P at Ser389} -> (CCND2, CCND1, CCND3) (transcription/translation)
65. ELK1 {P at Ser383, P at Ser389} -> (XIAP, BIRC3, BIRC2) (transcription/translation)
66. BCL2 {P} leads to Cell survival [nucleus] (dashed line)
67. BCAR1 {P} leads to (CRK, CRKL)
68. (CRK, CRKL) leads to DOCK1
69. (CRK, CRKL) leads to RAPGEF1
70. DOCK1 leads to (RAC1, RAC3, RAC2)
71. RAPGEF1 leads to (RAP1B, RAP1A)
72. (RAP1B, RAP1A) leads to BRAF
73. BRAF leads to MAP2K1 {P at Ser298, P at Ser222, P at Ser218}
74. (SHC3 {P}, SHC1 {P}, SHC2 {P}, SHC4 {P}) leads to GRB2
75. GRB2 leads to SOS1
76. SOS1 leads to HRAS
77. HRAS leads to RAF1 {P at Thr491, P at Ser338}
78. ITGAV -- (CAV1, CAV3, CAV2)
79. (CAV1, CAV3, CAV2) leads to FYN
80. FYN leads to (SHC3 {P}, SHC1 {P}, SHC2 {P}, SHC4 {P})
81. PTEN inhibits PTK2 {P at Tyr397, P at Tyr861, P at Tyr925}
82. PTEN inhibits PIP3
83. CDC42 leads to ACTG1 (dashed line)
84. CDC42 leads to (PAK3, PAK6, BUB1B-PAK6, PAK4, PAK1, PAK2)
85. CDC42 leads to RAC1 (dashed line)
86. RAC1 leads to ACTG1 (dashed line)
87. RAC3 leads to (MAPK8 {P}, MAPK9 {P}, MAPK10 {P}) (dashed line)
88. (MAPK8 {P}, MAPK9 {P}, MAPK10 {P}) leads to JUN {P}
89. JUN {P} -> (CCND2, CCND1, CCND3) (transcription/translation)
90. (HGF, PDGFD, VEGF (VEGFA), FIGF (VEGFD), EGF, VEGFB, IGF1, PGF, PDGFA, PDGFC, VEGFC, PDGFB) leads to Receptor tyrosine kinases (PDGFRA, FGR, TNK2, MET, KDR, FLT1, ERBB2, TXK, TESK2, SRMS, PDGFRB, TNK1, HCK, BLK, IGF1R, STYK1, EGFR, PTK6)
91. Receptor tyrosine kinases (PDGFRA, FGR, TNK2, MET, KDR, FLT1, ERBB2, TXK, TESK2, SRMS, PDGFRB, TNK1, HCK, BLK, IGF1R, STYK1, EGFR, PTK6) leads to PTK2 {P at Tyr397, P at Tyr861, P at Tyr925}
92. Receptor tyrosine kinases (PDGFRA, FGR, TNK2, MET, KDR, FLT1, ERBB2, TXK, TESK2, SRMS, PDGFRB, TNK1, HCK, BLK, IGF1R, STYK1, EGFR, PTK6) leads to (SHC3 {P}, SHC1 {P}, SHC2 {P}, SHC4 {P})
93. RAP1A leads to MAPK9 {P}

Also drawn, without a connecting line: VASP

Gene products (199): MYL5, MYL11, PDGFRA, CAPN2, RAC1, LAMA1, COL1A1, MAPK3, VTN, HGF, SHC3, THBS3, PIK3R1, FGR, BRAF, ITGB6, ITGA10, COL4A4, THBS1, ILK, CCND2, THBS4, LAMA2, TNR, ITGB8, ROCK1, ITGA6, FYN, PPP1R12A, TNK2, VAV1, ELK1, PDGFD, VEGFA, MET, KDR, CRK, CTNNB1, ITGA2, RELN, ITGA5, MAPK8, PAK3, PARVB, ZYX, IBSP, SPP1, COL6A2, PTK2, JUN, PAK6, ITGAV, ITGB1, LAMA5, ITGA4, RAF1, BUB1B-PAK6, ITGA2B, MAP2K1, LAMB1, VEGFD, FLT1, PDPK1, ERBB2, EGF, CAV1, MYLK, CAV3, MAPK1, CHAD, BCL2, COMP, EMP2, TNC, LAMC3, CRKL, SHC1, LAMB2, PIK3R3, CDC42, RAP1B, PTEN, LAMA3, ACTB, GRB2, ITGA9, COL4A2, PAK4, CCND1, TXK, RAC3, TESK2, SRMS, COL1A2, MAPK9, ITGA8, VEGFB, AKT2, COL5A3, PDGFRB, VASP, SOS1, LAMA4, ARHGAP5, COL2A1, LAMB3, RAP1A, TNK1, COL5A2, DOCK1, ITGB7, COL4A6, XIAP, PIK3R2, THBS2, HCK, IGF1, FLNA, GSK3B, BLK, LAMC1, FN1, LAMC2, PGF, ITGA3, PIK3CA, TNN, BIRC3, CCND3, BIRC2, AKT1, TNXB, PAK1, PXN, PIP5K1C, BAD, ITGA1, IGF1R, ACTN4, SRC, ACTG1, HRAS, ITGA7, PDGFA, BCAR1, VCL, CAV2, PIK3CB, ITGB5, AKT3, STYK1, TLN1, ROCK2, RAC2, PIK3CD, PDGFC, VWF, ITGA11, ITGB4, RAPGEF1, ITGB3, EGFR, VEGFC, PAK2, DIAPH1, PTK6, RHOA, RASGRF1, MYLK2, PDGFB, COL4A1, SHC2, SHC4, PRKCA, PRKCB, PRKCG, ARHGAP35, PPP1R12B, PPP1R12C, PPP1CA, PPP1CB, PPP1CC, MYL7, MYL10, MYL12A, MYL12B, MYL2, MYL9, MYLK3, MYLK4, ACTN1, PARVA, PARVG, FLNB, FLNC, TLN2, MAPK10, VAV2, VAV3

Small molecules: PIP3 (HMDB0004249), PIP2 (CHEBI:18348)

Linked pathways: Cell motility; Cell cycle; PI3K-Akt signaling pathway; Wnt signaling pathway; Phosphatidylinositol signaling; Regulation of actin cytoskeleton
Diagram labels: Extracellular matrix - receptor interactions; Actin polymerization; Filopodia / lamellipodia formation; Cell proliferation; Cytokine-cytokine receptor interactions; Nucleus
Notes on components:
- MAPK3 {P at Thr202, P at Tyr204}: MAPK4; mitogen-activated protein kinase 4 [EC:2.7.1.-]
- SHC3 {P}: SHC3; neuronal Sh
- ILK: ILK; integrin-linked kinase [EC:2.7.1.-]
- FYN: FYN; FYN oncogene related to SRC FGR YES [EC:2.7.1.112]
- PTK2 {P at Tyr397, P at Tyr861, P at Tyr925}: PTK2; PTK2 protein tyrosine kinase 2 [EC:2.7.1.112
- RAF1 {P at Thr491, P at Ser338}: RAF1; v-raf-1 murine leukemia viral oncogene homolog 1 [EC:2.7.1.-]
- MAP2K1 {P at Ser298, P at Ser222, P at Ser218}: MAP2K1; mitogen-activated protein kinase kinase 1 [EC:2.7.1.-]
- CAV1: CAV1; caveolin 1 caveolae protein 22kD
- CAV3: CAV3; caveolin 3
- MAPK1 {P at Thr185, P at Ser246, P at Tyr187, P at Ser248}: MAPK1; mitogen-activated protein kinase 1 [EC:2.7.1.-]
- SHC1 {P}: SHC1; SHC (Src homology 2 domain containing) transforming protein 1
- RAP1B: RAP1B; RAP1B member of RAS oncogene family
- GRB2: GRB2; growth factor receptor-bound protein 2
- VASP: VASP; vasodilator-stimulated phosphoprotein
- SOS1: SOS1; son of sevenless homolog 1 (Drosophila)
- RAP1A: RAP1A; RAP1A member of RAS oncogene family
- DOCK1: DOCK1; dedicator of cyto-kinesis
- SRC {P at Tyr419}: SRC; v-src sarcoma (Schmidt-Ruppin A-2) viral oncogene homolog (avian) [EC:2.7.1.112]
- VCL: VCL; vinculin
- CAV2: CAV2; caveolin 2
- SHC2 {P}: SHC1; SHC (Src homology 2 domain containing) transforming protein 1
- SHC4 {P}: SHC1; SHC (Src homology 2 domain containing) transforming protein 1
- PRKCA: SRC; v-src sarcoma (Schmidt-Ruppin A-2) viral oncogene homolog (avian) [EC:2.7.1.112]
- PRKCB: SRC; v-src sarcoma (Schmidt-Ruppin A-2) viral oncogene homolog (avian) [EC:2.7.1.112]
- PRKCG: SRC; v-src sarcoma (Schmidt-Ruppin A-2) viral oncogene homolog (avian) [EC:2.7.1.112]
References:
- Parsons JT (2003) Focal adhesion kinase: the first ten years. J Cell Sci. PMID 12640026
- Berman AE et al. (2003) Integrins: structure and signaling. Biochemistry (Mosc). PMID 14756624
- Lee JW et al. (2004) Mitogenic signal transduction by integrin- and growth factor receptor-mediated pathways. Mol Cells. PMID 15179030
- Burridge K et al. (2004) Rho and Rac take center stage. Cell. PMID 14744429
- Danen EH et al. (2001) Fibronectin, integrins, and growth control. J Cell Physiol. PMID 11573199
- Turner CE (2000) Paxillin and focal adhesion signalling. Nat Cell Biol. PMID 11146675
- Guo W et al. (2004) Integrin signalling during tumour progression. Nat Rev Mol Cell Biol. PMID 15459662
- Schlaepfer DD et al. (2004) Multiple connections link FAK to cell motility and invasion. Curr Opin Genet Dev. PMID 15108811
- Schmitz AA et al. (2000) Rho GTPases: signaling, migration, and invasion. Exp Cell Res. PMID 11082269
- Mitra SK et al. (2005) Focal adhesion kinase: in command and control of cell motility. Nat Rev Mol Cell Biol. PMID 15688067
- Petit V et al. (2000) Focal adhesions: structure and dynamics. Biol Cell. PMID 11229600
- Oloumi A et al. (2004) Regulation of E-cadherin expression and beta-catenin/Tcf transcriptional activity by the integrin-linked kinase. Biochim Biophys Acta. PMID 15053919
- Nicholson KM et al. (2002) The protein kinase B/Akt signalling pathway in human malignancy. Cell Signal. PMID 11882383
- Vanhaesebroeck B et al. (2000) The PI3K-PDK1 connection: more than just a road to PKB. Biochem J. PMID 10698680
- Comoglio PM et al. (2003) Interactions between growth factor receptors and adhesion molecules: breaking the rules. Curr Opin Cell Biol. PMID 14519391
- Hlobilkovأƒآ، A et al. (2003) The mechanism of action of the tumour suppressor gene PTEN. Biomed Pap Med Fac Univ Palacky Olomouc Czech Repub. PMID 15034601
- Stupack DG et al. (2002) Get a ligand, get a life: integrins, signaling and cell survival. J Cell Sci. PMID 12235283